# Wheat (non-JP)
KEGG drug D06902
Also called: Tritici fructus; Shobaku

## Properties
- Source: Triticum aestivum
- Component: Carbohydrate, Wheat starch, Dextrin, Fat, Protein

## Efficacy
- Sedative

## Classification
- Therapeutic category of drugs in Japan > 5  Crude drugs and Chinese medicine formulations > 51  Crude drugs > 510  Crude drugs > 5100  Crude drugs
- Risk category of Japanese OTC drugs > Third-class OTC drugs > Crude drugs > Tritici semen
- Drugs listed in the Japanese Pharmacopoeia > Crude drugs (non-JP)

## Comment
- Gramineae (grass family) Triticum aestivum fruit
- Same as: E00253
- Therapeutic category: 5100
- Product: D06902<JP>

## Cross-references
- PubChem: 51091244
